Aldoc (MGI:MGI:101863)
GO-CAM causal activity model. Organism: Mus musculus.

Other statements:
- Aldoc (located in mitochondrion (part of brain)) [high throughput direct assay: PMID 14651853]
- Aldoc (located in mitochondrion (part of heart)) [high throughput direct assay: PMID 14651853]
- Aldoc (located in mitochondrion (part of liver)) [high throughput direct assay: PMID 14651853]
- Aldoc (located in mitochondrion (part of metanephros)) [high throughput direct assay: PMID 14651853]